# References for The Amphipathic Peptide Mastoparan (Mastoparan) Family (TC 1.C.32)

Arbuzova, A and G. Schwarz (1999). Pore-forming action of mastoparan peptides on liposomes: a quantitative analysis. Biochim. Biophys. Acta. 1420: 139-152.
Arcisio-Miranda, M., M.P. Dos Santos Cabrera, K. Konno, M. Rangel, and J. Procopio. (2008). Effects of the cationic antimicrobial peptide eumenitin from the venom of solitary wasp Eumenes rubronotatus in planar lipid bilayers: Surface charge and pore formation activity. Toxicon. 51: 736-745.
Irazazabal, L.N., W.F. Porto, S.M. Ribeiro, S. Casale, V. Humblot, A. Ladram, and O.L. Franco. (2016). Selective amino acid substitution reduces cytotoxicity of the antimicrobial peptide mastoparan. Biochim. Biophys. Acta. 1858: 2699-2708.
Sharma, P., R. Vaiwala, A.K. Gopinath, R. Chockalingam, and K.G. Ayappa. (2024). Structure of the Bacterial Cell Envelope and Interactions with Antimicrobials: Insights from Molecular Dynamics Simulations. Langmuir 40: 7791-7811.
Yang, Y., H. Distaffen, S. Jalali, A.J. Nieuwkoop, B.L. Nilsson, and C.L. Dias. (2022). Atomic Insights into Amyloid-Induced Membrane Damage. ACS Chem Neurosci 13: 2766-2777.